The osmotic stress response pathway
Qualitative, semi-quantitative, and quantitative simulation of the osmoregulation system in yeast. Wei Pang, et al. Biosystems. 2015 May;131:40-50. PMC4441110, F2
